MNXR172653: reaction in the MetaNetX namespace

Reaction: gamma-L-glutamyl-isopropylamide (MNXM13304) + H2O (WATER) = isopropylamine (MNXM2831) + L-glutamate (MNXM741173)
Mass and charge balanced.
EC numbers: 3.4

The same reaction in each source database:
- SABIO-RK 14834: H2O + gamma-Glutamyl-isopropylamide = L-Glutamate + 2-Aminopropane
